Peroxisomal fatty acid beta-oxidation: steps and enzymes across species

Class: Lipid metabolism. Curated in 20 organisms.

Members:
- Peroxisomal acyl-coenzyme A oxidase 1 (EC 1.3.3.6), 7 proteins: a 2,3-saturated acyl-CoA + O2 = a (2E)-enoyl-CoA + H2O2; a very-long-chain 2,3-saturated fatty acyl-CoA + O2 = a very-long-chain (2E)-enoyl-CoA + H2O2; triacontanoyl-CoA + O2 = (2E)-triacontenoyl-CoA + H2O2; octacosanoyl-CoA + O2 = (2E)-octacosenoyl-CoA + H2O2; hexacosanoyl-CoA + O2 = (2E)-hexacosenoyl-CoA + H2O2; tetracosanoyl-CoA + O2 = (2E)-tetracosenoyl-CoA + H2O2; (17Z)-hexacosenoyl-CoA + O2 = (2E,17Z)-hexacosadienoyl-CoA + H2O2; (15Z)-tetracosenoyl-CoA + O2 = (2E,15Z)-tetracosadienoyl-CoA + H2O2; (6Z,9Z,12Z,15Z,18Z)-tetracosapentaenoyl-CoA + O2 = (2E,6Z,9Z,12Z,15Z,18Z)-tetracosahexaenoyl-CoA + H2O2; (6Z,9Z,12Z,15Z,18Z,21Z)-tetracosahexaenoyl-CoA + O2 = (2E,6Z,9Z,12Z,15Z,18Z,21Z)-tetracosaheptaenoyl-CoA + H2O2; a long-chain 2,3-saturated fatty acyl-CoA + O2 = a long-chain (2E)-enoyl-CoA + H2O2; docosanoyl-CoA + O2 = (2E)-docosenoyl-CoA + H2O2; eicosanoyl-CoA + O2 = (2E)-eicosenoyl-CoA + H2O2; octadecanoyl-CoA + O2 = (2E)-octadecenoyl-CoA + H2O2; hexadecanoyl-CoA + O2 = (2E)-hexadecenoyl-CoA + H2O2; tetradecanoyl-CoA + O2 = (2E)-tetradecenoyl-CoA + H2O2; (13Z)-docosenoyl-CoA + O2 = (2E,13Z)-docosadienoyl-CoA + H2O2; (11Z)-eicosenoyl-CoA + O2 = (2E,11Z)-eicosadienoyl-CoA + H2O2; (9Z)-octadecenoyl-CoA + O2 = (2E,9Z)-octadecadienoyl-CoA + H2O2; (7Z)-hexadecenoyl-CoA + O2 = (2E,7Z)-hexadecadienoyl-CoA + H2O2; (5Z)-tetradecenoyl-CoA + O2 = (2E,5Z)-tetradecadienoyl-CoA + H2O2; (11Z)-docosenoyl-CoA(4-) + O2 = (2E,11Z)-docosadienoyl-CoA + H2O2; (9Z)-eicosenoyl-CoA + O2 = (2E,9Z)-eicosadienoyl-CoA + H2O2; (7Z)-octadecenoyl-CoA + O2 = (2E,7Z)-octadecadienoyl-CoA + H2O2; (5Z)-hexadecenoyl-CoA + O2 = (2E,5Z)-hexadecadienoyl-CoA + H2O2; (4Z,7Z,10Z,13Z,16Z)-docosapentaenoyl-CoA + O2 = (2E,4Z,7Z,10Z,13Z,16Z)-docosahexaenoyl-CoA + H2O2; (4Z,7Z,10Z,13Z,16Z,19Z)-docosahexaenoyl-CoA + O2 = (2E,4Z,7Z,10Z,13Z,16Z,19Z)-docosaheptaenoyl-CoA + H2O2; (5Z,8Z,11Z,14Z)-eicosatetraenoyl-CoA + O2 = (2E,5Z,8Z,11Z,14Z)-eicosatetraenoyl-CoA + H2O2; (5Z,8Z,11Z,14Z,17Z)-eicosapentaenoyl-CoA + O2 = (2E,5Z,8Z,11Z,14Z,17Z)-eicosahexaenoyl-CoA + H2O2; (6Z,9Z,12Z)-octadecatrienoyl-CoA + O2 = (2E,6Z,9Z,12Z)-octadecatetraenoyl-CoA + H2O2; (6Z,9Z,12Z,15Z)-octadecatetraenoyl-CoA + O2 = (2E,6Z,9Z,12Z,15Z)-octadecapentaenoyl-CoA + H2O2; (4Z,7Z,10Z)-hexadecatrienoyl-CoA + O2 = (2E,4Z,7Z,10Z)-hexadecatetraenoyl-CoA + H2O2; (4Z,7Z,10Z,13Z)-hexadecatetraenoyl-CoA + O2 = (2E,4Z,7Z,10Z,13Z)-hexadecapentaenoyl-CoA + H2O2; (5Z,8Z,11Z)-tetradecatrienoyl-CoA + O2 = (2E,5Z,8Z,11Z)-tetradecatetraenoyl-CoA + H2O2; a medium-chain 2,3-saturated fatty acyl-CoA + O2 = a medium-chain (2E)-enoyl-CoA + H2O2; dodecanoyl-CoA + O2 = (2E)-dodecenoyl-CoA + H2O2; decanoyl-CoA + O2 = (2E)-decenoyl-CoA + H2O2; octanoyl-CoA + O2 = (2E)-octenoyl-CoA + H2O2; hexanoyl-CoA + O2 = (2E)-hexenoyl-CoA + H2O2; hexadecanedioyl-CoA + O2 = (2E)-hexadecenedioyl-CoA + H2O2; glutaryl-CoA + O2 = (2E)-glutaconyl-CoA + H2O2
- Acyl-coenzyme A oxidase (EC 1.3.3.6), 6 proteins: a 2,3-saturated acyl-CoA + O2 = a (2E)-enoyl-CoA + H2O2
- Peroxisomal acyl-coenzyme A oxidase 2 (EC 1.3.3.6), 4 proteins: a 2,3-saturated acyl-CoA + O2 = a (2E)-enoyl-CoA + H2O2; isopentadecanoyl-CoA + O2 = (2E)-13-methyltetradecenoyl-CoA + H2O2; isoheptadecanoyl-coA + O2 = (2E)-15-methylhexadecenoyl-CoA + H2O2; (2S)-pristanoyl-CoA + O2 = (2E)-pristenoyl-CoA + H2O2; (25S)-3alpha,7alpha,12alpha-trihydroxy-5beta-cholestan-26-oyl-CoA + O2 = (24E)-3alpha,7alpha,12alpha-trihydroxy-5beta-cholest-24-en-26-oyl-CoA + H2O2; decanoyl-CoA + O2 = (2E)-decenoyl-CoA + H2O2; hexadecanoyl-CoA + O2 = (2E)-hexadecenoyl-CoA + H2O2
- Peroxisomal acyl-coenzyme A oxidase 3 (EC 1.3.3.6), 4 proteins: a 2,3-saturated acyl-CoA + O2 = a (2E)-enoyl-CoA + H2O2; (2S)-pristanoyl-CoA + O2 = (2E)-pristenoyl-CoA + H2O2; decanoyl-CoA + O2 = (2E)-decenoyl-CoA + H2O2; hexadecanoyl-CoA + O2 = (2E)-hexadecenoyl-CoA + H2O2; tetracosanoyl-CoA + O2 = (2E)-tetracosenoyl-CoA + H2O2; hexadecanedioyl-CoA + O2 = (2E)-hexadecenedioyl-CoA + H2O2
- ATP-binding cassette sub-family D member 3 (EC 3.1.2.-, 7.6.2.-), 3 proteins: a long-chain fatty acyl-CoA + H2O = a long-chain fatty acid + CoA + H(+); a long-chain fatty acid(in) + ATP + H2O = a long-chain fatty acid(out) + ADP + phosphate + H(+); a very long-chain fatty acyl-CoA + H2O = a very long-chain fatty acid + CoA + H(+); a very long-chain fatty acid(in) + ATP + H2O = a very long-chain fatty acid(out) + ADP + phosphate + H(+); phytanoyl-CoA + H2O = 3,7,11,15-tetramethylhexadecanoate + CoA + H(+); 3,7,11,15-tetramethylhexadecanoate(in) + ATP + H2O = 3,7,11,15-tetramethylhexadecanoate(out) + ADP + phosphate + H(+); pristanoyl-CoA + H2O = 2,6,10,14-tetramethylpentadecanoate + CoA + H(+); 2,6,10,14-tetramethylpentadecanoate(in) + ATP + H2O = 2,6,10,14-tetramethylpentadecanoate(out) + ADP + phosphate + H(+); hexadecanedioyl-CoA + H2O = hexadecanedioate + CoA + H(+); hexadecanedioate(in) + ATP + H2O = hexadecanedioate(out) + ADP + phosphate + H(+); (5Z,8Z,11Z,14Z,17Z)-eicosapentaenoyl-CoA + H2O = (5Z,8Z,11Z,14Z,17Z)-eicosapentaenoate + CoA + H(+); (5Z,8Z,11Z,14Z,17Z)-eicosapentaenoate(in) + ATP + H2O = (5Z,8Z,11Z,14Z,17Z)-eicosapentaenoate(out) + ADP + phosphate + H(+); (4Z,7Z,10Z,13Z,16Z,19Z)-docosahexaenoyl-CoA + H2O = (4Z,7Z,10Z,13Z,16Z,19Z)-docosahexaenoate + CoA + H(+); (4Z,7Z,10Z,13Z,16Z,19Z)-docosahexaenoate(in) + ATP + H2O = (4Z,7Z,10Z,13Z,16Z,19Z)-docosahexaenoate(out) + ADP + phosphate + H(+); docosanoyl-CoA + H2O = docosanoate + CoA + H(+); docosanoate(in) + ATP + H2O = docosanoate(out) + ADP + phosphate + H(+); tetracosanoyl-CoA + H2O = tetracosanoate + CoA + H(+); tetracosanoate(in) + ATP + H2O = tetracosanoate(out) + ADP + phosphate + H(+); hexacosanoyl-CoA + H2O = hexacosanoate + CoA + H(+); hexacosanoate(in) + ATP + H2O = hexacosanoate(out) + ADP + phosphate + H(+)
- Acyl-coenzyme A oxidase 2 (EC 1.3.3.6), 3 proteins: a 2,3-saturated acyl-CoA + O2 = a (2E)-enoyl-CoA + H2O2
- 3-ketoacyl-CoA thiolase A, peroxisomal (EC 2.3.1.16, 2.3.1.155, 2.3.1.9), 2 proteins: an acyl-CoA + acetyl-CoA = a 3-oxoacyl-CoA + CoA; 2 acetyl-CoA = acetoacetyl-CoA + CoA; a very long-chain fatty acyl-CoA + acetyl-CoA = a very-long-chain 3-oxoacyl-CoA + CoA; octacosanoyl-CoA + acetyl-CoA = 3-oxo-triacontanoyl-CoA + CoA; hexacosanoyl-CoA + acetyl-CoA = 3-oxooctacosanyol-CoA + CoA; tetracosanoyl-CoA + acetyl-CoA = 3-oxohexacosanoyl-CoA + CoA; docosanoyl-CoA + acetyl-CoA = 3-oxotetracosanoyl-CoA + CoA; 3-oxo-(17Z)-hexacosenoyl-CoA + CoA = (15Z)-tetracosenoyl-CoA + acetyl-CoA; 3-oxo-(15Z)-tetracosenoyl-CoA + CoA = (13Z)-docosenoyl-CoA + acetyl-CoA; 3-oxo-(6Z,9Z,12Z,15Z,18Z,21Z)-tetracosahexaenoyl-CoA + CoA = (4Z,7Z,10Z,13Z,16Z,19Z)-docosahexaenoyl-CoA + acetyl-CoA; 3-oxo-(6Z,9Z,12Z,15Z,18Z)-tetracosapentaenoyl-CoA + CoA = (4Z,7Z,10Z,13Z,16Z)-docosapentaenoyl-CoA + acetyl-CoA; a long-chain fatty acyl-CoA + acetyl-CoA = a long-chain 3-oxo-fatty acyl-CoA + CoA; eicosanoyl-CoA + acetyl-CoA = 3-oxodocosanoyl-CoA + CoA; octadecanoyl-CoA + acetyl-CoA = 3-oxoeicosanoyl-CoA + CoA; hexadecanoyl-CoA + acetyl-CoA = 3-oxooctadecanoyl-CoA + CoA; tetradecanoyl-CoA + acetyl-CoA = 3-oxohexadecanoyl-CoA + CoA; dodecanoyl-CoA + acetyl-CoA = 3-oxotetradecanoyl-CoA + CoA; 3-oxo-(13Z)-docosenoyl-CoA + CoA = (11Z)-eicosenoyl-CoA + acetyl-CoA; 3-oxo-(11Z)-eicosenoyl-CoA + CoA = (9Z)-octadecenoyl-CoA + acetyl-CoA; 3-oxo-(9Z-octadecenoyl)-CoA + CoA = (7Z)-hexadecenoyl-CoA + acetyl-CoA; 3-oxo-(7Z-hexadecenoyl)-CoA + CoA = (5Z)-tetradecenoyl-CoA + acetyl-CoA; 3-oxo-(5Z-tetradecenoyl)-CoA + CoA = (3Z)-dodecenoyl-CoA + acetyl-CoA; 3-oxo-(11Z)-docosenoyl-CoA + CoA = (9Z)-eicosenoyl-CoA + acetyl-CoA; 3-oxo-(9Z)-eicosenoyl-CoA + CoA = (7Z)-octadecenoyl-CoA + acetyl-CoA; 3-oxo-(7Z)-octadecenoyl-CoA + CoA = (5Z)-hexadecenoyl-CoA + acetyl-CoA; 3-oxo-(5Z)-hexadecenoyl-CoA + CoA = (3Z)-tetradecenoyl-CoA + acetyl-CoA; (7Z,10Z,13Z,16Z)-3-oxodocosatetraenoyl-CoA + CoA = (5Z,8Z,11Z,14Z)-eicosatetraenoyl-CoA + acetyl-CoA; 3-oxo-(7Z,10Z,13Z,16Z,19Z)-docosapentaenoyl-CoA + CoA = (5Z,8Z,11Z,14Z,17Z)-eicosapentaenoyl-CoA + acetyl-CoA; 3-oxo-(8Z,11Z,14Z)-eicosatrienoyl-CoA + CoA = (6Z,9Z,12Z)-octadecatrienoyl-CoA + acetyl-CoA; 3-oxo-(8Z,11Z,14Z,17Z)-eicosatetraenoyl-CoA + CoA = (6Z,9Z,12Z,15Z)-octadecatetraenoyl-CoA + acetyl-CoA; 3-oxo-(6Z,9Z,12Z)-octadecatrienoyl-CoA + CoA = (4Z,7Z,10Z)-hexadecatrienoyl-CoA + acetyl-CoA; 3-oxo-(6Z,9Z,12Z,15Z)-octadecatetraenoyl-CoA + CoA = (4Z,7Z,10Z,13Z)-hexadecatetraenoyl-CoA + acetyl-CoA; 3-oxo-(7Z,10Z)-hexadecadienoyl-CoA + CoA = (5Z,8Z)-tetradecadienoyl-CoA + acetyl-CoA; 3-oxo-(7Z,10Z,13Z)-hexadecatrienoyl-CoA + CoA = (5Z,8Z,11Z)-tetradecatrienoyl-CoA + acetyl-CoA; 3-oxo-(8Z,11Z)-tetradecadienoyl-CoA + CoA = (6Z,9Z)-dodecadienoyl-CoA + acetyl-CoA; a medium-chain fatty acyl-CoA + acetyl-CoA = a medium-chain 3-oxoacyl-CoA + CoA; decanoyl-CoA + acetyl-CoA = 3-oxododecanoyl-CoA + CoA; octanoyl-CoA + acetyl-CoA = 3-oxodecanoyl-CoA + CoA; hexanoyl-CoA + acetyl-CoA = 3-oxooctanoyl-CoA + CoA; 3-oxohexadecanedioyl-CoA + CoA = tetradecanedioyl-CoA + acetyl-CoA
- 3-ketoacyl-CoA thiolase B, peroxisomal (EC 2.3.1.155, 2.3.1.16, 2.3.1.9), 2 proteins: an acyl-CoA + acetyl-CoA = a 3-oxoacyl-CoA + CoA; 2 acetyl-CoA = acetoacetyl-CoA + CoA; a very long-chain fatty acyl-CoA + acetyl-CoA = a very-long-chain 3-oxoacyl-CoA + CoA; octacosanoyl-CoA + acetyl-CoA = 3-oxo-triacontanoyl-CoA + CoA; hexacosanoyl-CoA + acetyl-CoA = 3-oxooctacosanyol-CoA + CoA; tetracosanoyl-CoA + acetyl-CoA = 3-oxohexacosanoyl-CoA + CoA; docosanoyl-CoA + acetyl-CoA = 3-oxotetracosanoyl-CoA + CoA; 3-oxo-(17Z)-hexacosenoyl-CoA + CoA = (15Z)-tetracosenoyl-CoA + acetyl-CoA; 3-oxo-(15Z)-tetracosenoyl-CoA + CoA = (13Z)-docosenoyl-CoA + acetyl-CoA; 3-oxo-(6Z,9Z,12Z,15Z,18Z,21Z)-tetracosahexaenoyl-CoA + CoA = (4Z,7Z,10Z,13Z,16Z,19Z)-docosahexaenoyl-CoA + acetyl-CoA; 3-oxo-(6Z,9Z,12Z,15Z,18Z)-tetracosapentaenoyl-CoA + CoA = (4Z,7Z,10Z,13Z,16Z)-docosapentaenoyl-CoA + acetyl-CoA; a long-chain fatty acyl-CoA + acetyl-CoA = a long-chain 3-oxo-fatty acyl-CoA + CoA; eicosanoyl-CoA + acetyl-CoA = 3-oxodocosanoyl-CoA + CoA; octadecanoyl-CoA + acetyl-CoA = 3-oxoeicosanoyl-CoA + CoA; hexadecanoyl-CoA + acetyl-CoA = 3-oxooctadecanoyl-CoA + CoA; tetradecanoyl-CoA + acetyl-CoA = 3-oxohexadecanoyl-CoA + CoA; dodecanoyl-CoA + acetyl-CoA = 3-oxotetradecanoyl-CoA + CoA; 3-oxo-(13Z)-docosenoyl-CoA + CoA = (11Z)-eicosenoyl-CoA + acetyl-CoA; 3-oxo-(11Z)-eicosenoyl-CoA + CoA = (9Z)-octadecenoyl-CoA + acetyl-CoA; 3-oxo-(9Z-octadecenoyl)-CoA + CoA = (7Z)-hexadecenoyl-CoA + acetyl-CoA; 3-oxo-(7Z-hexadecenoyl)-CoA + CoA = (5Z)-tetradecenoyl-CoA + acetyl-CoA; 3-oxo-(5Z-tetradecenoyl)-CoA + CoA = (3Z)-dodecenoyl-CoA + acetyl-CoA; 3-oxo-(11Z)-docosenoyl-CoA + CoA = (9Z)-eicosenoyl-CoA + acetyl-CoA; 3-oxo-(9Z)-eicosenoyl-CoA + CoA = (7Z)-octadecenoyl-CoA + acetyl-CoA; 3-oxo-(7Z)-octadecenoyl-CoA + CoA = (5Z)-hexadecenoyl-CoA + acetyl-CoA; 3-oxo-(5Z)-hexadecenoyl-CoA + CoA = (3Z)-tetradecenoyl-CoA + acetyl-CoA; (7Z,10Z,13Z,16Z)-3-oxodocosatetraenoyl-CoA + CoA = (5Z,8Z,11Z,14Z)-eicosatetraenoyl-CoA + acetyl-CoA; 3-oxo-(7Z,10Z,13Z,16Z,19Z)-docosapentaenoyl-CoA + CoA = (5Z,8Z,11Z,14Z,17Z)-eicosapentaenoyl-CoA + acetyl-CoA; 3-oxo-(8Z,11Z,14Z)-eicosatrienoyl-CoA + CoA = (6Z,9Z,12Z)-octadecatrienoyl-CoA + acetyl-CoA; 3-oxo-(8Z,11Z,14Z,17Z)-eicosatetraenoyl-CoA + CoA = (6Z,9Z,12Z,15Z)-octadecatetraenoyl-CoA + acetyl-CoA; 3-oxo-(6Z,9Z,12Z)-octadecatrienoyl-CoA + CoA = (4Z,7Z,10Z)-hexadecatrienoyl-CoA + acetyl-CoA; 3-oxo-(6Z,9Z,12Z,15Z)-octadecatetraenoyl-CoA + CoA = (4Z,7Z,10Z,13Z)-hexadecatetraenoyl-CoA + acetyl-CoA; 3-oxo-(7Z,10Z)-hexadecadienoyl-CoA + CoA = (5Z,8Z)-tetradecadienoyl-CoA + acetyl-CoA; 3-oxo-(7Z,10Z,13Z)-hexadecatrienoyl-CoA + CoA = (5Z,8Z,11Z)-tetradecatrienoyl-CoA + acetyl-CoA; 3-oxo-(8Z,11Z)-tetradecadienoyl-CoA + CoA = (6Z,9Z)-dodecadienoyl-CoA + acetyl-CoA; a medium-chain fatty acyl-CoA + acetyl-CoA = a medium-chain 3-oxoacyl-CoA + CoA; decanoyl-CoA + acetyl-CoA = 3-oxododecanoyl-CoA + CoA; octanoyl-CoA + acetyl-CoA = 3-oxodecanoyl-CoA + CoA; hexanoyl-CoA + acetyl-CoA = 3-oxooctanoyl-CoA + CoA; 3-oxohexadecanedioyl-CoA + CoA = tetradecanedioyl-CoA + acetyl-CoA
- Acyl-coenzyme A oxidase 1 (EC 1.3.3.6), 2 proteins: a 2,3-saturated acyl-CoA + O2 = a (2E)-enoyl-CoA + H2O2
- Acyl-coenzyme A oxidase 4 (EC 1.3.3.6), 2 proteins: a 2,3-saturated acyl-CoA + O2 = a (2E)-enoyl-CoA + H2O2
- 3-ketoacyl-CoA thiolase, peroxisomal (EC 2.3.1.16, 2.3.1.155, 2.3.1.9), 1 protein: an acyl-CoA + acetyl-CoA = a 3-oxoacyl-CoA + CoA; 2 acetyl-CoA = acetoacetyl-CoA + CoA; a very long-chain fatty acyl-CoA + acetyl-CoA = a very-long-chain 3-oxoacyl-CoA + CoA; octacosanoyl-CoA + acetyl-CoA = 3-oxo-triacontanoyl-CoA + CoA; hexacosanoyl-CoA + acetyl-CoA = 3-oxooctacosanyol-CoA + CoA; tetracosanoyl-CoA + acetyl-CoA = 3-oxohexacosanoyl-CoA + CoA; docosanoyl-CoA + acetyl-CoA = 3-oxotetracosanoyl-CoA + CoA; 3-oxo-(17Z)-hexacosenoyl-CoA + CoA = (15Z)-tetracosenoyl-CoA + acetyl-CoA; 3-oxo-(15Z)-tetracosenoyl-CoA + CoA = (13Z)-docosenoyl-CoA + acetyl-CoA; 3-oxo-(6Z,9Z,12Z,15Z,18Z,21Z)-tetracosahexaenoyl-CoA + CoA = (4Z,7Z,10Z,13Z,16Z,19Z)-docosahexaenoyl-CoA + acetyl-CoA; 3-oxo-(6Z,9Z,12Z,15Z,18Z)-tetracosapentaenoyl-CoA + CoA = (4Z,7Z,10Z,13Z,16Z)-docosapentaenoyl-CoA + acetyl-CoA; a long-chain fatty acyl-CoA + acetyl-CoA = a long-chain 3-oxo-fatty acyl-CoA + CoA; eicosanoyl-CoA + acetyl-CoA = 3-oxodocosanoyl-CoA + CoA; octadecanoyl-CoA + acetyl-CoA = 3-oxoeicosanoyl-CoA + CoA; hexadecanoyl-CoA + acetyl-CoA = 3-oxooctadecanoyl-CoA + CoA; tetradecanoyl-CoA + acetyl-CoA = 3-oxohexadecanoyl-CoA + CoA; dodecanoyl-CoA + acetyl-CoA = 3-oxotetradecanoyl-CoA + CoA; 3-oxo-(13Z)-docosenoyl-CoA + CoA = (11Z)-eicosenoyl-CoA + acetyl-CoA; 3-oxo-(11Z)-eicosenoyl-CoA + CoA = (9Z)-octadecenoyl-CoA + acetyl-CoA; 3-oxo-(9Z-octadecenoyl)-CoA + CoA = (7Z)-hexadecenoyl-CoA + acetyl-CoA; 3-oxo-(7Z-hexadecenoyl)-CoA + CoA = (5Z)-tetradecenoyl-CoA + acetyl-CoA; 3-oxo-(5Z-tetradecenoyl)-CoA + CoA = (3Z)-dodecenoyl-CoA + acetyl-CoA; 3-oxo-(11Z)-docosenoyl-CoA + CoA = (9Z)-eicosenoyl-CoA + acetyl-CoA; 3-oxo-(9Z)-eicosenoyl-CoA + CoA = (7Z)-octadecenoyl-CoA + acetyl-CoA; 3-oxo-(7Z)-octadecenoyl-CoA + CoA = (5Z)-hexadecenoyl-CoA + acetyl-CoA; 3-oxo-(5Z)-hexadecenoyl-CoA + CoA = (3Z)-tetradecenoyl-CoA + acetyl-CoA; (7Z,10Z,13Z,16Z)-3-oxodocosatetraenoyl-CoA + CoA = (5Z,8Z,11Z,14Z)-eicosatetraenoyl-CoA + acetyl-CoA; 3-oxo-(7Z,10Z,13Z,16Z,19Z)-docosapentaenoyl-CoA + CoA = (5Z,8Z,11Z,14Z,17Z)-eicosapentaenoyl-CoA + acetyl-CoA; 3-oxo-(8Z,11Z,14Z)-eicosatrienoyl-CoA + CoA = (6Z,9Z,12Z)-octadecatrienoyl-CoA + acetyl-CoA; 3-oxo-(8Z,11Z,14Z,17Z)-eicosatetraenoyl-CoA + CoA = (6Z,9Z,12Z,15Z)-octadecatetraenoyl-CoA + acetyl-CoA; 3-oxo-(6Z,9Z,12Z)-octadecatrienoyl-CoA + CoA = (4Z,7Z,10Z)-hexadecatrienoyl-CoA + acetyl-CoA; 3-oxo-(6Z,9Z,12Z,15Z)-octadecatetraenoyl-CoA + CoA = (4Z,7Z,10Z,13Z)-hexadecatetraenoyl-CoA + acetyl-CoA; 3-oxo-(7Z,10Z)-hexadecadienoyl-CoA + CoA = (5Z,8Z)-tetradecadienoyl-CoA + acetyl-CoA; 3-oxo-(7Z,10Z,13Z)-hexadecatrienoyl-CoA + CoA = (5Z,8Z,11Z)-tetradecatrienoyl-CoA + acetyl-CoA; 3-oxo-(8Z,11Z)-tetradecadienoyl-CoA + CoA = (6Z,9Z)-dodecadienoyl-CoA + acetyl-CoA; a medium-chain fatty acyl-CoA + acetyl-CoA = a medium-chain 3-oxoacyl-CoA + CoA; decanoyl-CoA + acetyl-CoA = 3-oxododecanoyl-CoA + CoA; octanoyl-CoA + acetyl-CoA = 3-oxodecanoyl-CoA + CoA; hexanoyl-CoA + acetyl-CoA = 3-oxooctanoyl-CoA + CoA; 3-oxohexadecanedioyl-CoA + CoA = tetradecanedioyl-CoA + acetyl-CoA
- Acyl-coenzyme A oxidase 3 (EC 1.3.3.6), 1 protein: a 2,3-saturated acyl-CoA + O2 = a (2E)-enoyl-CoA + H2O2
- Acyl-coenzyme A oxidase 5 (EC 1.3.3.6), 1 protein: a 2,3-saturated acyl-CoA + O2 = a (2E)-enoyl-CoA + H2O2
- Acyl-coenzyme A oxidase 3, peroxisomal (EC 1.3.3.6), 1 protein: a 2,3-saturated acyl-CoA + O2 = a (2E)-enoyl-CoA + H2O2
- Acyl-coenzyme A oxidase acox-1.1 (EC 1.3.3.-, 1.3.3.6), 1 protein: nonanoyl-CoA + O2 = (2E)-nonenoyl-CoA + H2O2; dodecanoyl-CoA + O2 = (2E)-dodecenoyl-CoA + H2O2; a 2,3-saturated acyl-CoA + O2 = a (2E)-enoyl-CoA + H2O2; heptanoyl-CoA + O2 = (2E)-heptenoyl-CoA + H2O2; (8R)-8-hydroxynonanoyl-CoA + O2 = (2E,8R)-8-hydroxynonenoyl-CoA + H2O2; pentanoyl-CoA + O2 = (2E)-pentenoyl-CoA + H2O2; hexadecanoyl-CoA + O2 = (2E)-hexadecenoyl-CoA + H2O2; IC-asc-C7-CoA + O2 = IC-asc-DeltaC7-CoA + H2O2; IC-asc-C9-CoA + O2 = IC-asc-DeltaC9-CoA + H2O2; asc-omegaC5-CoA + O2 = asc-omegaDeltaC5-CoA + H2O2; asc-C7-CoA + O2 = asc-DeltaC7-CoA + H2O2; asc-omegaC7-CoA + O2 = asc-omegaDeltaC7-CoA + H2O2; asc-C9-CoA + O2 = asc-DeltaC9-CoA + H2O2; asc-C13-CoA + O2 = asc-DeltaC13-CoA + H2O2
- Acyl-coenzyme A oxidase acox-1.2 (EC 1.3.3.-), 1 protein: asc-omegaC5-CoA + O2 = asc-omegaDeltaC5-CoA + H2O2
- Acyl-coenzyme A oxidase acox-1.3 (EC 1.3.3.-), 1 protein: asc-C7-CoA + O2 = asc-DeltaC7-CoA + H2O2
- Acyl-coenzyme A oxidase acox-1.4 (EC 1.3.3.-), 1 protein: asc-C9-CoA + O2 = asc-DeltaC9-CoA + H2O2
- Probable acyl-coenzyme A oxidase acox-1.5 (EC 1.3.3.-), 1 protein
- Acyl-coenzyme A oxidase acox-3 (EC 1.3.3.-), 1 protein: IC-asc-C7-CoA + O2 = IC-asc-DeltaC7-CoA + H2O2; IC-asc-C9-CoA + O2 = IC-asc-DeltaC9-CoA + H2O2; asc-C13-CoA + O2 = asc-DeltaC13-CoA + H2O2
